SynGO synapse annotation of B2MVI1
GO-CAM causal activity model. Organism: Lampetra fluviatilis.
Rationale: In figure 2, the authors mention "We characterized a lamprey ortholog of epsin 1 and showed that it is accumulated at release sites at rest and also at clathrin-coated pits in the periactive zone during synaptic activity". This is justified to make the annotation 'extrinsic component of presynaptic endocytic zone membrane (GO:0098894)' (confocal+immuno-EM).. Experimental description: In the abstract "by using the lamprey reticulospinal synapse as a model system"
Gene products: B2MVI1

Annotated activities:
1. activity of B2MVI1 [confocal microscopy, electron microscopy, immunodetection assay: PMID 18430801]
   occurs in: extrinsic component of presynaptic endocytic zone membrane [PMID 18430801]